Reactions and enzymes of one metabolic pathway
- pantoate kinase (EC 2.7.1.169); pantothenate kinase (EC 2.7.1.33) [Homo sapiens PANK1, PANK2, PANK3; Mus musculus Pank1, Pank2, Pank3; Saccharomyces cerevisiae S288C CAB1; Escherichia coli K-12 coaA; Arabidopsis thaliana PANK1, PANK2; Bacillus subtilis subsp. subtilis str. 168 coaA, coaX]: ATP + (R)-pantothenate = ADP + (R)-4'-phosphopantothenate
   note: natural substrates
   ids: KEGG R03018; MetaCyc PANTOTHENATE-KIN-RXN; SABIO-RK 2868; BRENDA BR47773
- pantetheine-phosphate adenylyltransferase (EC 2.7.7.3) [Homo sapiens COASY; Mus musculus Coasy; Saccharomyces cerevisiae S288C CAB4; Escherichia coli K-12 coaD; Arabidopsis thaliana COAD; Bacillus subtilis subsp. subtilis str. 168 coaD]: ATP + pantetheine 4'-phosphate = diphosphate + 3'-dephospho-CoA
   note: natural substrates
   ids: KEGG R03035; MetaCyc PANTEPADENYLYLTRAN-RXN; SABIO-RK 12078,2884; BRENDA BR47876
- phosphopantothenate-cysteine ligase (CTP) (EC 6.3.2.5) [Saccharomyces cerevisiae S288C CAB2; Escherichia coli K-12 coaBC; Arabidopsis thaliana PPCS2; Bacillus subtilis subsp. subtilis str. 168 coaBC]: CTP + (R)-4'-phosphopantothenate + L-cysteine = CMP + diphosphate + N-[(R)-4'-phosphopantothenoyl]-L-cysteine
   note: natural substrates
   ids: KEGG R04231; MetaCyc P-PANTOCYSLIG-RXN; SABIO-RK 3942; BRENDA BR48388
- dephospho-CoA kinase (EC 2.7.1.24) [Homo sapiens COASY; Mus musculus Coasy; Saccharomyces cerevisiae S288C CAB5; Escherichia coli K-12 coaE; Arabidopsis thaliana COAE; Bacillus subtilis subsp. subtilis str. 168 coaE]: ATP + 3'-dephospho-CoA = ADP + CoA
   note: natural substrates
   ids: KEGG R00130; MetaCyc DEPHOSPHOCOAKIN-RXN; SABIO-RK 48; BRENDA BR48063
- phosphopantothenoylcysteine decarboxylase (EC 4.1.1.36) [Homo sapiens PPCDC; Mus musculus Ppcdc; Escherichia coli K-12 coaBC; Arabidopsis thaliana HAL3A, HAL3B; Bacillus subtilis subsp. subtilis str. 168 coaBC]: N-[(R)-4'-phosphopantothenoyl]-L-cysteine = pantotheine 4'-phosphate + CO2
   note: natural substrates
   ids: KEGG R03269; MetaCyc P-PANTOCYSDECARB-RXN; SABIO-RK 3090; BRENDA BR295
Gene names in square brackets are Swiss-Prot proteins with that EC number.

Pathway: coenzyme A metabolism (BRENDA pathway; reactions matched in BKMS-react)